A drug group

Name of this drug group: Tafamidis
KEGG drug group DG01009

## Members
* D09673  Tafamidis (JAN/USAN/INN)  <JP>
* D09674  Tafamidis meglumine (JAN/USAN)  <JP/US>

## Comment
* ATC code: N07XX08
